MNXR133854: ketol-acid reductoisomerase (NADP(+))

Reaction: H(+) (MNXM1) + 2-oxopentanoate (MNXM4302) + NADPH (MNXM738702) = (2R)-hydroxypentanoate (MNXM48366) + NADP(+) (MNXM5)
Mass and charge balanced.
Compounds:
- H(+) (MNXM1; mnx:PROTON), H, charge 1, SMILES [H+]
- 2-oxopentanoate (MNXM4302; chebi:28644), C5H7O3, charge -1, SMILES CCCC(=O)C(=O)[O-]
- NADPH (MNXM738702; chebi:57783), C21H26N7O17P3, charge -4, SMILES NC(=O)C1=CN([C@@H]2O[C@H](COP(=O)([O-])OP(=O)([O-])OC[C@H]3O[C@@H](N4C=NC5=C4N=CN=C5N)[C@H](OP(=O)([O-])[O-])[C@@H]3O)[C@@H](O)[C@H]2O)C=CC1
- (2R)-hydroxypentanoate (MNXM48366; chebi:232385), C5H9O3, charge -1, SMILES CCC[C@@H](O)C(=O)[O-]
- NADP(+) (MNXM5; chebi:58349), C21H25N7O17P3, charge -3, SMILES NC(=O)C1=CC=C[N+]([C@@H]2O[C@H](COP(=O)([O-])OP(=O)([O-])OC[C@H]3O[C@@H](N4C=NC5=C4N=CN=C5N)[C@H](OP(=O)([O-])[O-])[C@@H]3O)[C@@H](O)[C@H]2O)=C1
EC numbers: 1.1.1; 1.1.1.86 (ketol-acid reductoisomerase (NADP(+)))

The same reaction in each source database:
- SABIO-RK 9626: H+ + NADPH + 2-Oxopentanoate = NADP+ + D-2-Hydroxyvalerate
